Organism: Bos taurus
Type: enzyme
General function: Coenzyme transport and metabolism

Associated metabolites:
Zinc

Protein: Myelin transcription factor 1-like (gene MYT1L, UniProt A0JN68, BMDBP02343)